Kinetic measurements of one enzymatic reaction
Bacillus lentus: subtilisin (EC 3.4.21.62). Source: Do enzymes change the nature of transition states? Mapping the transition state for general acid-base catalysis of a serine protease (PMID 12962477).
  - forward direction; inhibited by N-(Carbobenzoxy)-Leu-Leu-Phe-trifluoromethylketone; pH 7.5, 25 °C; kcat/Km(Peptide) 1.2e+05 M^-1 s^-1, Ki(N-(Carbobenzoxy)-Leu-Leu-Phe-trifluoromethylketone) 1.8e-08 M, Km(Peptide) 0.0019 M, kcat 220 s^-1
  - forward direction; inhibited by N-(Carbobenzoxy)-Leu-Leu-Phe-trifluoromethylketone
  - forward direction
Clostridium histolyticum: microbial collagenase (EC 3.4.24.3), colH (Q46085). Source: Discovery of a Potent Inhibitor Class with High Selectivity toward Clostridial Collagenases (PMID 28820255).
  - forward direction
  - forward direction; inhibited by S-(2-Oxo-2-(phenylamino)ethyl) carbamothiate
  - forward direction; inhibited by (2-((3,4-Dimethylphenyl)amino)-2-oxoethyl) carbamothioate
  - forward direction; inhibited by S-(2-((4-Acetylphenyl)amino)-2-oxoethyl) carbamothioate
  - forward direction; inhibited by Methyl 4-(2-(carbamoylthio)acetamido)benzoate
  - forward direction; inhibited by S-(2-((4-Methoxyphenyl)amino)-2-oxoethyl) carbamothioate
  - forward direction; inhibited by S-(2-Oxo-2-p-tolylamino)ethyl) carbamothioate
  - forward direction; inhibited by S-(2-((4-Chlorophenyl)amino)-2-oxoethyl) carbamothioate
  - forward direction; inhibited by S-(2-((4-Ethoxyphenyl)amino)-2-oxoethyl) carbamothioate
  - forward direction; inhibited by S-(2-((3-Chlorophenyl)amino)-2-oxoethyl) carbamothioate
  - forward direction; inhibited by S-(2-((3-Fluorophenyl)amino)-2-oxoethyl) carbamothioate
  - forward direction; inhibited by S-(2-((2-Methoxyphenyl)amino)-2-oxoethyl) carbamothioate
  - forward direction; inhibited by S-(2-((2-Chlorophenyl)amino)-2-oxoethyl) carbamothioate
  - forward direction; inhibited by N-(4-Acetylphenyl)-2-mercaptoacetamide
  - forward direction; inhibited by N-(4-Chlorophenyl)-2-mercaptoacetamide
  - forward direction; inhibited by N-(2-Chlorophenyl)-2-mercaptoacetamide
Escherichia coli: signal peptidase I (EC 3.4.21.89), lepB (P00803). Source: Identification of arginine residues important for the activity of Escherichia coli signal peptidase I (PMID 15195997).
  - forward direction; pH 7.7, 37 °C; kcat/Km(Peptide) 46.17 M^-1 s^-1, concentration(Peptide) 4e-05 to 0.0008 M, concentration(unknown compound) 1.69e-06 M, kcat 0.024 s^-1, Km(Peptide) 0.00052 M
  - forward direction
Ictalurus punctatus: Acting on peptide bonds (peptide hydrolases) (EC 3.4), Q58J84. Source: Channel catfish granzyme-like I is a highly specific serine protease with metase activity that is expressed by fish NK-like cells (PMID 27216028).
  - forward direction; rate law Michaelis-Menten; recombinant; pH 7.4, 37 °C; Km(Peptide) 6.268e-05 M, Vmax 1.162e-06 M s^-1, concentration(Peptide) 3.57e-06 to 0.0004571 M, concentration(unknown compound) 3.6e-08 M
SARS coronavirus: Cysteine endopeptidases (EC 3.4.22), rep (P0C6X7). Source: Biosynthesis, purification, and substrate specificity of severe acute respiratory syndrome coronavirus 3C-like proteinase (PMID 14561748).
  - forward direction; rate law Michaelis-Menten; recombinant; pH 7.3, 22 °C; concentration(Peptide) 0.0001 to 0.002 M, concentration(unknown compound) 1.07e-06 to 1.71e-05 M, kcat 0.2033 ± 0.04833 s^-1, Km(Peptide) 0.00115 ± 0.00028 M, kcat/Km(Peptide) 176.7 ± 10 M^-1 s^-1
  - forward direction; rate law Michaelis-Menten; recombinant; pH 7.3, 22 °C; concentration(Peptide) 0.0001 to 0.002 M, concentration(unknown compound) 1.07e-06 to 1.71e-05 M, kcat/Km(Peptide) 73 ± 4.333 M^-1 s^-1, kcat 0.0425 ± 0.005833 s^-1, Km(Peptide) 0.000583 ± 8.6e-05 M
  - forward direction
  - forward direction; rate law Michaelis-Menten; recombinant; pH 7.3, 22 °C; kcat/Km(Peptide) 38.17 ± 1.5 M^-1 s^-1, concentration(unknown compound) 1.07e-06 to 1.71e-05 M, concentration(Peptide) 0.0001 to 0.002 M, kcat 0.05483 ± 0.01783 s^-1, Km(Peptide) 0.00144 ± 0.00047 M
  - forward direction; rate law Michaelis-Menten; recombinant; pH 7.3, 22 °C; concentration(Peptide) 0.0001 to 0.002 M, kcat/Km(Peptide) 14.42 ± 0.4667 M^-1 s^-1, kcat 0.028 ± 0.0095 s^-1, concentration(unknown compound) 1.07e-06 to 1.71e-05 M, Km(Peptide) 0.00194 ± 0.00066 M
  - forward direction; rate law Michaelis-Menten; recombinant; pH 7.3, 22 °C; Km(Peptide) 0.000286 ± 2e-05 M, kcat/Km(Peptide) 49.33 ± 1.833 M^-1 s^-1, concentration(Peptide) 0.0001 to 0.002 M, kcat 0.01412 ± 0.00085 s^-1, concentration(unknown compound) 1.07e-06 to 1.71e-05 M
  - forward direction; rate law Michaelis-Menten; recombinant; pH 7.3, 22 °C; kcat 0.02617 ± 0.004667 s^-1, kcat/Km(Peptide) 47.67 ± 3.5 M^-1 s^-1, Km(Peptide) 0.000549 ± 0.000105 M, concentration(Peptide) 0.0001 to 0.002 M, concentration(unknown compound) 1.07e-06 to 1.71e-05 M
Streptococcus pyogenes: C5a peptidase (EC 3.4.21.110), scpA (P15926). Source: Processing, stability, and kinetic parameters of C5a peptidase from Streptococcus pyogenes (PMID 12354115).
  - forward direction; rate law Michaelis-Menten; recombinant; pH 7.4, 25 °C; concentration(Peptide) 5e-05 to 0.0006 M, concentration(unknown compound) 1e-07 M, kcat 1.1 s^-1, Km(Peptide) 0.00036 M, kcat/Km(Peptide) 3050 M^-1 s^-1
  - forward direction; rate law Michaelis-Menten; recombinant; pH 7.4, 25 °C; concentration(unknown compound) 1e-07 M, Km(Peptide) 0.000936 M, kcat/Km(Peptide) 216 M^-1 s^-1, concentration(Peptide) 5e-05 to 0.002 M, kcat 0.2 s^-1
  - forward direction; rate law Michaelis-Menten; recombinant; pH 8.6, 25 °C; concentration(unknown compound) 1e-08 to 5.9e-07 M, Km(Peptide) 0.002 M, concentration(Peptide) 5e-05 to 0.002 M, kcat/Km(Peptide) 13 M^-1 s^-1

Reaction: H2O + Peptide <-> Peptide (SABIO-RK)